hydroxylated mugineic acid phytosiderophore biosynthesis

Organisms with evidence: Secale cereale, Hordeum vulgare
Source: PlantCyc 17.0

Steps:
1. 2'-deoxymugineate + 2-oxoglutarate + dioxygen => H+ + mugineate + succinate + CO2 (EC 1.14.11.24; 1.14.11.24-RXN)
   enzyme: mugineic acid synthase [Hordeum vulgare], encoded by Ids3; evidence: PMID 8019781. Note: A cDNA clone was isolated from Fe-deficient barley roots using differential hybridization. The cDNA encoded a gene that was specifically expressed in roots of iron-deficient barley. The recombinant protein has a functional domain that has homology to 2-oxoglutarate-dependent dioxygenases.
2. mugineate + 2-oxoglutarate + dioxygen => 3-epihydroxymugineate + succinate + CO2 (EC 1.14.11.25; RXN-7982)
   enzyme: mugineic-acid 3-dioxygenase [Hordeum vulgare], encoded by ids2; evidence: PMID 8061321. Note: A cDNA clone was isolated from Fe-deficient Hordeum vulgare roots. The cDNA encodes a protein that catalyzes the synthesis of 3-epihydroxy-2'-deoxymugineate from mugineate and from 2'-deoxymugineate substrates. The protein resembles 2-oxoglutarate-dependent dioxygenase. The protein is expressed in Hordeum vulgare roots but not in shoots. It is strongly induced by Fe deficiency and repressed by the availability of Fe.
   enzyme: mugineic-acid 3-dioxygenase [Hordeum vulgare], encoded by ids-2; evidence: PMID 8061321. Note: A cDNA clone was isolated from Fe-deficient Hordeum vulgare roots. The cDNA encodes a protein that catalyzes the synthesis of 3-epihydroxy-2'-deoxymugineate from mugineate and from 2'-deoxymugineate substrates. The protein resembles 2-oxoglutarate-dependent dioxygenase. The protein is expressed in Hordeum vulgare roots but not in shoots and strongly induced by Fe deficiency and repressed by the availability of Fe.
3. 2'-deoxymugineate + 2-oxoglutarate + dioxygen => 3-epihydroxy-2'-deoxymugineate + succinate + CO2 + H+ (EC 1.14.11.25; RXN-7983)
   enzyme: mugineic-acid 3-dioxygenase [Hordeum vulgare], encoded by ids2; evidence: PMID 8061321. Note: A cDNA clone was isolated from Fe-deficient Hordeum vulgare roots. The cDNA encodes a protein that catalyzes the synthesis of 3-epihydroxy-2'-deoxymugineate from mugineate and from 2'-deoxymugineate substrates. The protein resembles 2-oxoglutarate-dependent dioxygenase. The protein is expressed in Hordeum vulgare roots but not in shoots. It is strongly induced by Fe deficiency and repressed by the availability of Fe.

Genes (3): Ids3, ids2, ids-2

Identifier: PWY-5925
Pathway class: Siderophore and Metallophore Biosynthesis
Linked pathways: 2'-deoxymugineate -> 2'-deoxymugineic acid phytosiderophore biosynthesis
Expected taxonomic range: Poales
References: PMID 11117263, 8061321, 11346963, 9952442

Summary:
Graminaceous plants use the chelating method for iron absorption also referred to as Fe(III)-phytosiderophore transport or strategy II Fe-uptake. Fe-chelating compounds are secreted into the rhizopshere, these compounds have six coordination sites (3 -COOH, 2 -NH and 1 -OH) that bind to Fe. These compounds are called mugineate family siderophores and seven compounds have been identified. Extensive biochemical and physiological studies have resulted in the entire pathway being worked out along with the corresponding genes being cloned [PMID 8061321]. Variations in the amounts of phytosiderophore secreted leading to increased tolerance in some species allows the possibility of engineering the critical enzymes into non-resistant species[PMID 11346963]. Hordeum vulgare secretes very high amounts of mugineate's including the hydroxylated ones 3-epihydroxy-2'-deoxymugineate and 3-epihydroxymugineate and is also the most resistant to Fe-deficieny [PMID 9952442].
